Organism: Xanthomonas oryzae pv. oryzae (strain MAFF 311018)

Sub-pathway: L-seryl-tRNA(Sec) from L-serine and tRNA(Sec)
Step 1 of 1: Serine--tRNA ligase, gene serS (XOO1988), UniProt Q2P3Y4, EC 6.1.1.11
  tRNA(Ser) + L-serine + ATP = L-seryl-tRNA(Ser) + AMP + diphosphate + H(+) [RHEA:12292]
  tRNA(Sec) + L-serine + ATP = L-seryl-tRNA(Sec) + AMP + diphosphate + H(+) [RHEA:42580]
  Location: Cytoplasm
  Evidence for the pathway: by sequence model

Pathway: selenocysteinyl-tRNA(Sec) biosynthesis (aminoacyl-trna biosynthesis) in Xanthomonas oryzae pv. oryzae (strain MAFF 311018).
